Possible Homo sapiens genes, matched automatically to the figure's text: TNF, TRAF2, SMG1, FADD

Caption: Proposed schematic of the roles of NIK and SMG1 in sensitive versus resistant cells in response to SMC and TNFα treatment. In SMC sensitive cells (left side), removal of the cIAPs by SMC treatment prevents ubiquitination of RIP1, allowing RIP1 to bind and activate the death complex II that includes caspase-8 and FADD (A). Degradation of SMG1 allows for the activation of JNK in response to TNFα, leading to proteasomal downregulation of c-FLIP possibly through the ITCH-mediated pathway (B). As c-FLIP is downregulated, caspase-8 activation is able to proceed and apoptosis ensues. In SMC-resistant cells (right side), the level of SMG1 persists in spite of SMC and TNFα treatment, blunting the activation of JNK (C) and thereby preventing proteasomal degradation of c-FLIP. In addition, depletion of cIAPs by SMC treatment allows NIK to accumulate, resulting in activation of both the classical and alternative NF-κB pathways (D), which may elevate transcriptional levels of c-FLIP. SMG1 and NIK functions appear to converge by sustaining the protein expression level of c-FLIP, thereby preventing caspase-8 activation and repressing SMC-mediated apoptosis. Silencing of both SMG1 and NIK converts SMC-resistant cells to become sensitive to SMC treatment in response to TNFα
Paper: SMG1 and NIK regulate apoptosis induced by Smac mimetic compounds. H H Cheung, et al. Cell Death Dis. 2011 Apr;2(4):e146. PMC3122057, F8
Pathway figure: Proposed schematic of the roles of NIK and SMG1 in sensitive versus resistant cells in response to SMC and TNFA treatment
